Organism: Homo sapiens
Source: PhosphoSitePlus regulatory sites

Modified sites with a known effect (2):
- S462 phosphorylation: DDDSDDEsQSSHTGK | function: molecular association, regulation; enzymatic activity, induced | process: DNA repair, induced | protein binding: NBS1 (induced) | note: activation of ATM signaling | PMID 30886146
- T536 phosphorylation: SGTGRKRtIKDLQEE | function: molecular association, regulation | process: carcinogenesis, inhibited | protein binding: 14-3-3 gamma (induced); PD-1 (disrupted) | note: inhibtis PD-1 UFMylation;  induces CD8+ T cell activity and anti-tumor immunity | PMID 38377992

Protein: UFL1 (UFM1 specific ligase 1)
Protein type: EC 6.3.2.-; Ligase; Tumor suppressor
UniProt: O94874
